Regulon: XltR regulon
Species: Hahella chejuensis KCTC 2396
Database: RegPrecise 3
Biological process: Xylitol utilization
Effector: Xylitol
Regulator family: LacI
Regulator locus tag: HCH_02466
Regulog: XltR - Oceanospirillales/Alteromonadales
Regulator type: Transcription factor
Regulation mode: repressor
Size: 7 genes in 2 operons
Method: comparative genomics reconstruction; positions are relative to the first gene's start codon

Regulated operons:
- xltR. Sites: GAACGCTAACGTTGACATCT at -180 (score 5.4); GAATGTTAACGTTAACATTA at -115 (score 6.3). Genes: xltR (HCH_02466): Transcriptional regulator of xylitol utilization, LacI family.
- xltC-xltA-xltB-xltF-xylB-tal. Sites: TAATGTTAACGTTAACATTC at -203 (score 6.3); AGATGTCAACGTTAGCGTTC at -138 (score 5.4); AAATGTTAACGTTAACATTT at -67 (score 6.8). Genes: xltC (HCH_02467): Xylitol ABC transporter, periplasmic substrate-binding protein; xltA (HCH_02469): Xylitol ABC transporter, ATP-binding component; xltB (HCH_02470): Xylitol ABC transporter, permease component; xltF (HCH_02471): Xylitol dehydrogenase (EC 1.1.1.9); xylB (HCH_02472): Xylulose kinase (EC 2.7.1.17); tal (HCH_02473): Transaldolase (EC 2.2.1.2).
